Chlorcyclizine H1-Antihistamine Action (SMP0058931, PW059865)

Organism: Homo sapiens
Category: Metabolite Pathway / Drug Action

Description
Chlorcyclizine is a first-generation piperazine H1-antihistamine. H1-antihistamines interfere with the agonist action of histamine at the H1 receptor and are administered to attenuate inflammatory process in order to treat conditions such as allergic rhinitis, allergic conjunctivitis, and urticaria. Reducing the activity of the NF-κB immune response transcription factor through the phospholipase C and the phosphatidylinositol (PIP2) signalling pathways also decreases antigen presentation and the expression of pro-inflammatory cytokines, cell adhesion molecules, and chemotactic factors. Furthermore, lowering calcium ion concentration leads to increased mast cell stability which reduces further histamine release. First-generation antihistamines readily cross the blood-brain barrier and cause sedation and other adverse central nervous system (CNS) effects (e.g. nervousness and insomnia). Second-generation antihistamines are more selective for H1-receptors of the peripheral nervous system (PNS) and do not cross the blood-brain barrier. Consequently, these newer drugs elicit fewer adverse drug reactions.

Reactions
1. Transport: Calcium [Endoplasmic Reticulum] => Calcium [Cytoplasm]; transporter: Inositol 1,4,5-trisphosphate receptor type 1 (ITPR1)
2. Histamine H1 receptor (Homo sapiens)_Gαq (Homo sapiens)_Guanosine diphosphate_Gβγ (Homo sapiens) (HRH1, GNAQ, GNB1, GNG2) => Histamine_Histamine H1 receptor (Homo sapiens) (HRH1) + Guanosine triphosphate_Gαq (Homo sapiens) (GNAQ) + Gβγ (GNB1, GNG2); in Cell Membrane
3. Water + phosphatidylinositol 4,5-bisphosphate => 1,2-diacyl-sn-glycerol + Inositol 1,4,5-trisphosphate; catalyst: 1-phosphatidylinositol 4,5-bisphosphate phosphodiesterase beta-1 (PLCB1); in Cell Membrane

Regulation
[Guanosine triphosphate:Gαq] activates (+) Phospholipase C, beta 1
Histamine activates (+) [Histamine H1 receptor:Gαq:Guanosine diphosphate:Gβγ]
1,2-Diacyl-sn-glycerol activates (+) protein kinase C beta
Inositol 1,4,5-trisphosphate activates (+) Inositol 1,4,5-trisphosphate receptor type 1 (ITPR1)
protein kinase C beta activates (+) Nuclear factor NF-kappa-B p105 subunit (NFKB1)
Calcium activates (+) protein kinase C beta
Chlorcyclizine inhibits (-) [Histamine:Histamine H1 receptor]

Linked pathways
Mast Cells Release Histamine via Histamine

Proteins
Gβ (GNB1, P62873); Protein kinase C beta type (PRKCB, P05771); Inositol 1,4,5-trisphosphate receptor type 1 (ITPR1, Q14643); Guanine nucleotide-binding protein G(q) subunit alpha (GNAQ, P50148); 1-phosphatidylinositol 4,5-bisphosphate phosphodiesterase beta-1 (PLCB1, Q9NQ66); Gγ (GNG2, P59768); Nuclear factor NF-kappa-B p105 subunit (NFKB1, P19838); Histamine H1 receptor (HRH1, P35367)

Metabolites
1,2-diacyl-sn-glycerol; Calcium; Chlorcyclizine; Guanosine diphosphate; Guanosine triphosphate; Histamine; Inositol 1,4,5-trisphosphate; Water; phosphatidylinositol 4,5-bisphosphate

References
PMID 22035879, PMID 7913608, PMID 2174351, PMID 25855495, PMID 11118617, PMID 10760467, PMID 9628581, PMID 27108799, PMID 3095147, PMID 16710414, PMID 10833460, PMID 17974005